Kifc3: innate immunity interactions
Curated in InnateDB. Organism: Mus musculus.

- Tal1 interacts with Kifc3 (physical association; Kifc3 dna). chromatin immunoprecipitation assay, hematopoietic progenitor cell, hematopoietic cell line, PMID 19346495